N-dimethylethanolamine (cpd24582) in ModelSEED biochemistry

formula C4H12NO, charge 1, mass 89.0; SMILES C[NH+](C)CCO; InChIKey UEEJHVSXFDXPFK-UHFFFAOYSA-O

MetaCyc CPD-5602

Formed in:
- S-Adenosyl-homocysteine + H+ + Choline => S-Adenosyl-L-methionine + N-dimethylethanolamine (rxn24113, EC 2.1.1.-)
Consumed in:
- S-Adenosyl-homocysteine + H+ + N-dimethylethanolamine => S-Adenosyl-L-methionine + N-monomethylethanolamine (rxn24112, EC 2.1.1.-)